YNCQ0012W (SGD:S000007323)
GO-CAM causal activity model. Organism: Saccharomyces cerevisiae S288C.

Annotated activities:
- YNCQ0012W acts in mitochondrial translational elongation [curator inference: PMID 9023104]
- YNCQ0012W has triplet codon-amino acid adaptor activity [match to sequence model: PMID 9023104]
Other statements:
- YNCQ0012W (located in mitochondrion) [direct assay: PMID 387075]